EC 1.4.3.1: D-aspartate oxidase (BRENDA) (part 4 of 4)
Reaction: D-Aspartate + H2O + O2 = oxaloacetate + NH3 + H2O2

Protein in Oryctolagus cuniculus: studied in [Dixon 1967, Still 1950]
Natural substrates and products in Oryctolagus cuniculus: D-aspartate + H2O + O2 -> oxaloacetate + NH3 + H2O2 [Dixon 1967, Still 1950]
Substrates and products in Oryctolagus cuniculus: D-aspartate + H2O + O2 -> oxaloacetate + NH3 + H2O2 (ferricyanide and 2,6-dichlorophenolindophenol can also act as electron acceptors instead of O2) [Dixon 1967]; D-glutamate + H2O + O2 -> 2-oxoglutarate + NH3 + H2O2 (ferricyanide and 2,6-dichlorophenolindophenol can also act as electron acceptors instead of O2) [Dixon 1967]
Cofactors in Oryctolagus cuniculus: FAD [Still 1950]
Inhibitors (-) in Oryctolagus cuniculus: 2-oxoglutaric acid (at 6.67 mM 64% inhibition) [Dixon 1967]; adipic acid (at 6.67 mM 15% inhibition) [Dixon 1967]; Citric acid (at 6.67 mM 29% inhibition) [Dixon 1967]; D-malate (90% inhibition at 0.33 mM) [Dixon 1967]; D-Tartaric acid (at 6.67 mM 77% inhibition) [Dixon 1967]; Fumaric acid (at 6.67 mM 78% inhibition) [Dixon 1967]; Glutaric acid (at 6.67 mM 62% inhibition) [Dixon 1967]; L-leucine (6% inhibition at 6.67 mM) [Dixon 1967]; L-Malic acid (at 6.67 mM 79% inhibition) [Dixon 1967]; L-Tartaric acid (at 6.67 mM 24% inhibition) [Dixon 1967]; L-valine (6% inhibition at 6.67 mM) [Dixon 1967]; malonate (at 0.66 mM 78% inhibition) [Dixon 1967]; oxalic acid (at 6.67 mM 40% inhibition) [Dixon 1967]; oxaloacetic acid (at 6.67 mM 90% inhibition) [Dixon 1967]; succinic acid (at 6.67 mM 66% inhibition) [Dixon 1967]; meso-tartrate [Still 1950]
Ki in Oryctolagus cuniculus: 0.011 mM for D-malate [Dixon 1967]; 0.06 mM for malonate [Dixon 1967]
KM in Oryctolagus cuniculus: 0.86 mM for D-Aspartate (O2 as acceptor) [Dixon 1967]; 5.2 mM for D-Aspartate (ferricyanide as acceptor) [Dixon 1967]; 5.7 mM for D-glutamate (ferricyanide as acceptor) [Dixon 1967]; 166 mM for D-glutamate (O2 as acceptor) [Dixon 1967]
Specific activity in Oryctolagus cuniculus: 2.4 µmol/min/mg (ferricyanide as electron acceptor) [Dixon 1967]
Source tissue in Oryctolagus cuniculus: kidney [Dixon 1967, Still 1950]; liver [Still 1950]
pH optimum in Oryctolagus cuniculus: optimum depends on the order of addition of the reactands [Dixon 1967]; 9.5 [Dixon 1967]
pH range in Oryctolagus cuniculus: 4.5-11 (largely destroyed below or over this range) [Dixon 1967]
pH stability in Oryctolagus cuniculus: 6-8.5 (fairly stable) [Dixon 1967]
Storage in Oryctolagus cuniculus: -10°C, deionized water, several days, 100% activity [Still 1950]

Protein in Pelophylax lessonae: studied in [Burrone 2010]; adult male green frogs [di Giovanni 2010]
Natural substrates and products in Pelophylax lessonae: D-aspartate + H2O + O2 -> oxaloacetate + NH3 + H2O2 [Burrone 2010]; D-Asp + H2O + O2 -> oxaloacetate + NH3 + H2O2 [di Giovanni 2010]; D-Glu + H2O + O2 -> 2-oxoglutarate + NH3 + H2O2 [di Giovanni 2010]; N-methyl-D-Asp + H2O + O2 -> oxaloacetate + methylamine + H2O2 [di Giovanni 2010]
Substrates and products in Pelophylax lessonae: D-AspO activity linearly increases with increasing D-Asp incubation times [di Giovanni 2010]
Cofactors in Pelophylax lessonae: FAD [Burrone 2010]
KM in Pelophylax lessonae: D-AspO kinetics in different tissues, overview [di Giovanni 2010]; 2.85 mM for N-methyl-D-Asp (pH 8.2, 37°C, kidney) [di Giovanni 2010]; 3.05 mM for N-methyl-D-Asp (pH 8.2, 37°C, brain) [di Giovanni 2010]; 3.41 mM for N-methyl-D-Asp (pH 8.2, 37°C, liver) [di Giovanni 2010]; 4.22 mM for D-Asp (pH 8.2, 37°C, kidney) [di Giovanni 2010]; 4.26 mM for D-Asp (pH 8.2, 37°C, brain) [di Giovanni 2010]; 4.41 mM for D-Asp (pH 8.2, 37°C, liver) [di Giovanni 2010]; 6.77 mM for D-Glu (pH 8.2, 37°C, kidney) [di Giovanni 2010]; 6.91 mM for D-Glu (pH 8.2, 37°C, brain) [di Giovanni 2010]; 7.52 mM for D-Glu (pH 8.2, 37°C, liver) [di Giovanni 2010]
Function in Pelophylax lessonae: metabolism (in frog tissue, D-AspO plays an essential role in modulating the D-Asp concentration, exaggerated D-Asp concentrations activate SOD1 as cytoprotective mechanism in the kidney, whereas, in the brain and in the heart, where the antioxidant action of SOD1 is limited, caspase 3 is activated, overview) [Burrone 2010]; physiological function (in frog tissue, D-AspO plays an essential role in modulating the D-Asp concentration. Induction of oxidative stress following D-Asp exposure is primarily related to its metabolism by inducible D-AspO) [Burrone 2010]; physiological function (D-AspO plays an essential role in decreasing excessive amounts of D-Asp in frog tissues) [di Giovanni 2010]
Expression in Pelophylax lessonae: up-regulated (chronic D-Asp treatment leads to upregulation of D-AspO expression in all tissues, along with up- or downregulation of superoxide dismutase 1 and caspase 3 depending on the tissues, overview. D-Asp treated kidney showed the highest D-AspO activity) [Burrone 2010]; up-regulated (D-Asp specifically triggers D-AspO activity) [di Giovanni 2010]
Localisation in Pelophylax lessonae: peroxisome [Burrone 2010]
Source tissue in Pelophylax lessonae: brain [Burrone 2010, di Giovanni 2010]; heart [Burrone 2010]; kidney [Burrone 2010, di Giovanni 2010]; liver [Burrone 2010, di Giovanni 2010]; testis [Burrone 2010, di Giovanni 2010]; harderian gland [di Giovanni 2010]
pH optimum in Pelophylax lessonae: 8.2 [di Giovanni 2010]
pH range in Pelophylax lessonae: 5-9 (activity assay range) [di Giovanni 2010]
Temperature optimum in Pelophylax lessonae: 37 °C [di Giovanni 2010]
Names used in Pelophylax lessonae: D-AspO [Burrone 2010, di Giovanni 2010]

Protein in Octopus vulgaris: studied in [Tedeschi 1994, D'Aniello 1993a, D'Aniello 1993b, Sarower 2004]
Natural substrates and products in Octopus vulgaris: D-aspartate + H2O + O2 -> oxaloacetate + NH3 + H2O2 [Tedeschi 1994, D'Aniello 1993a, D'Aniello 1993b, Sarower 2004]
Substrates and products in Octopus vulgaris: D-asparagine + H2O + O2 -> 2-oxosuccinamic acid + H2O2 + NH3 [Tedeschi 1994, D'Aniello 1993b]; D-glutamate + H2O + O2 -> 2-oxoglutarate + NH3 + H2O2 [Tedeschi 1994, D'Aniello 1993b]; D-glutamine + H2O + O2 -> 2-oxoglutaric acid + H2O2 + NH3 [Tedeschi 1994, D'Aniello 1993b]; D-proline + H2O + O2 -> 2-oxopentanoic acid + NH3 + H2O2 [Tedeschi 1994]; N-methyl-D-aspartate + H2O + O2 -> oxaloacetate + CH3NH2 + H2O2 [Tedeschi 1994, D'Aniello 1993b]; D-aspartate dimethylester + H2O + O2 -> oxaloacetic acid dimethylester + H2O2 + NH3 [D'Aniello 1993b]
Cofactors in Octopus vulgaris: FAD (1 mol flavin per mol protein) [Tedeschi 1994]; FAD [D'Aniello 1993a, D'Aniello 1993b]
KM in Octopus vulgaris: 4.3 mM for D-Aspartate [Tedeschi 1994]; 9.7 mM for D-glutamate [Tedeschi 1994, D'Aniello 1993b]; 47.7 mM for N-Methyl-D-aspartate [Tedeschi 1994]; 240 mM for D-asparagine [Tedeschi 1994]; 440 mM for D-proline [Tedeschi 1994]; 815 mM for D-glutamine [Tedeschi 1994, D'Aniello 1993b]; 5.8 mM for D-Aspartate [D'Aniello 1993b]; 6.2 mM for D-glutamate [D'Aniello 1993b]; 42 mM for N-Methyl-D-aspartate [D'Aniello 1993b]; 53 mM for D-asparagine [D'Aniello 1993b]; 150 mM for D-aspartate dimethylester [D'Aniello 1993b]; 600 mM for D-glutamine [D'Aniello 1993b]
Source tissue in Octopus vulgaris: hepatopancreas [D'Aniello 1993b]; gill [Sarower 2004]; kidney [Sarower 2004]
Molecular weight in Octopus vulgaris: 37000 Da (SDS-PAGE) [Tedeschi 1994]
pH range in Octopus vulgaris: 6.5-9.5 [Tedeschi 1994]
Names used in Octopus vulgaris: DDO [Sarower 2004]

Protein in Oncorhynchus mykiss: studied in [Kera 1998]; rainbow trout [Sarower 2003]
Natural substrates and products in Oncorhynchus mykiss: 3 meso-2,3-diaminosuccinate + O2 -> pyrazine 2,5-dicarboxylic acid + pyrazine 2,6-dicarboxylic acid + 4 H2O + H2O2 + 2 NH3 [Kera 1998]; D-aspartate + H2O + O2 -> oxaloacetate + NH3 + H2O2 [Kera 1998, Sarower 2003]
Substrates and products in Oncorhynchus mykiss: D-glutamate + H2O + O2 -> 2-oxoglutarate + NH3 + H2O2 [Kera 1998, Sarower 2003]; N-methyl-D-aspartate + H2O + O2 -> oxaloacetate + CH3NH2 + H2O2 [Kera 1998]; cis-2,3-piperidinedicarboxylate + H2O + O2 -> ? [Sarower 2003]; D-aminoadipate + H2O + O2 -> ? [Sarower 2003]; D-homocysteic acid + H2O + O2 -> 2-oxo-4-sulfo-butanoate + NH3 + H2O2 [Sarower 2003]; D-hydroxyglutarate + H2O + O2 -> ? [Sarower 2003]; meso-2,3-diaminosuccinate + H2O + O2 -> ? [Sarower 2003]; N-acetyl-DL-aspartate + H2O + O2 -> oxaloacetate + acetylamine + H2O2 [Sarower 2003]; N-methyl-D-aspartate + H2O + O2 -> oxaloacetate + methylamine + H2O2 [Sarower 2003]
Cofactors in Oncorhynchus mykiss: FAD [Kera 1998]
Inhibitors (-) in Oncorhynchus mykiss: meso-tartrate (34% inhibition at 10 mM) [Kera 1998]; meso-tartrate [Sarower 2003]
KM in Oncorhynchus mykiss: 5.19 mM for D-Aspartate [Sarower 2003]
Specific activity in Oncorhynchus mykiss: 0.00021 µmol/min/mg (from kidney) [Kera 1998]; 0.00233 µmol/min/mg (from liver) [Kera 1998]
Localisation in Oncorhynchus mykiss: peroxisome [Sarower 2003]
Source tissue in Oncorhynchus mykiss: kidney [Kera 1998, Sarower 2003]; liver [Kera 1998]; hepatopancreas [Sarower 2003]; intestine [Sarower 2003]
pH optimum in Oncorhynchus mykiss: 10 [Sarower 2003]
Temperature optimum in Oncorhynchus mykiss: 36 °C [Sarower 2003]
Names used in Oncorhynchus mykiss: D-AspO [Sarower 2003]

Protein in Cyprinus carpio: studied in [Kera 1998]; common carp [Sarower 2003]
Natural substrates and products in Cyprinus carpio: 3 meso-2,3-diaminosuccinate + O2 -> pyrazine 2,5-dicarboxylic acid + pyrazine 2,6-dicarboxylic acid + 4 H2O + H2O2 + 2 NH3 [Kera 1998]; D-aspartate + H2O + O2 -> oxaloacetate + NH3 + H2O2 [Kera 1998, Sarower 2003]
Substrates and products in Cyprinus carpio: D-glutamate + H2O + O2 -> 2-oxoglutarate + NH3 + H2O2 [Kera 1998]; N-methyl-D-aspartate + H2O + O2 -> oxaloacetate + CH3NH2 + H2O2 [Kera 1998]
Cofactors in Cyprinus carpio: FAD [Kera 1998]
Inhibitors (-) in Cyprinus carpio: benzoate (43% inhibition at 10 mM) [Kera 1998]; meso-tartrate (53% inhibition at 40 mM) [Kera 1998]
Specific activity in Cyprinus carpio: 0.00048 µmol/min/mg (from liver) [Kera 1998]; 0.00076 µmol/min/mg (from kidney) [Kera 1998]
Localisation in Cyprinus carpio: peroxisome [Sarower 2003]
Source tissue in Cyprinus carpio: kidney [Kera 1998, Sarower 2003]; liver [Kera 1998]; hepatopancreas [Sarower 2003]; intestine [Sarower 2003]

Protein in Pagrus major: studied in [Kera 1998]; red sea bream [Sarower 2003]
Natural substrates and products in Pagrus major: D-aspartate + H2O + O2 -> oxaloacetate + NH3 + H2O2 [Kera 1998, Sarower 2003]
Substrates and products in Pagrus major: D-glutamate + H2O + O2 -> 2-oxoglutarate + NH3 + H2O2 [Kera 1998]; N-methyl-D-aspartate + H2O + O2 -> oxaloacetate + CH3NH2 + H2O2 [Kera 1998]
Cofactors in Pagrus major: FAD [Kera 1998]
Inhibitors (-) in Pagrus major: meso-tartrate (34% inhibition at 10 mM) [Kera 1998]
Specific activity in Pagrus major: 0.00119 µmol/min/mg (from kidney) [Kera 1998]; 0.00144 µmol/min/mg (from liver) [Kera 1998]
Localisation in Pagrus major: peroxisome [Sarower 2003]
Source tissue in Pagrus major: kidney [Kera 1998, Sarower 2003]; liver [Kera 1998]; hepatopancreas [Sarower 2003]; intestine [Sarower 2003]

Protein in Todarodes pacificus: flying squid [Sarower 2004]
Natural substrates and products in Todarodes pacificus: D-aspartate + H2O + O2 -> oxaloacetate + NH3 + H2O2 [Sarower 2004]
Substrates and products in Todarodes pacificus: cis-2,3-piperidinedicarboxylate + H2O + O2 -> ? [Sarower 2004]; D-aminoadipate + H2O + O2 -> ? [Sarower 2004]; D-glutamate + H2O + O2 -> 2-oxoglutarate + NH3 + H2O2 [Sarower 2004]; D-homocysteic acid + H2O + O2 -> 2-oxo-4-sulfo-butanoate + NH3 + H2O2 [Sarower 2004]; D-hydroxyglutarate + H2O + O2 -> ? [Sarower 2004]; meso-2,3-diaminosuccinate + H2O + O2 -> ? [Sarower 2004]; N-acetyl-DL-aspartate + H2O + O2 -> oxaloacetate + acetylamine + H2O2 [Sarower 2004]; N-methyl-D-aspartate + H2O + O2 -> oxaloacetate + methylamine + H2O2 [Sarower 2004]
Source tissue in Todarodes pacificus: hepatopancreas [Sarower 2004]; liver [Sarower 2004]
Names used in Todarodes pacificus: DDO [Sarower 2004]

Protein in Carassius langsdorfii: studied in [Kera 1998]
Natural substrates and products in Carassius langsdorfii: 3 meso-2,3-diaminosuccinate + O2 -> pyrazine 2,5-dicarboxylic acid + pyrazine 2,6-dicarboxylic acid + 4 H2O + H2O2 + 2 NH3 [Kera 1998]; D-aspartate + H2O + O2 -> oxaloacetate + NH3 + H2O2 [Kera 1998]
Substrates and products in Carassius langsdorfii: D-glutamate + H2O + O2 -> 2-oxoglutarate + NH3 + H2O2 [Kera 1998]; N-methyl-D-aspartate + H2O + O2 -> oxaloacetate + CH3NH2 + H2O2 [Kera 1998]
Cofactors in Carassius langsdorfii: FAD [Kera 1998]
Inhibitors (-) in Carassius langsdorfii: benzoate (31% inhibition at 10 mM) [Kera 1998]; meso-tartrate (56% inhibition at 40 mM) [Kera 1998]
Specific activity in Carassius langsdorfii: 0.0006 µmol/min/mg (from kidney) [Kera 1998]; 0.00119 µmol/min/mg (from liver) [Kera 1998]
Source tissue in Carassius langsdorfii: kidney [Kera 1998]; liver [Kera 1998]

Protein in Seriola quinqueradiata: studied in [Kera 1998]
Natural substrates and products in Seriola quinqueradiata: 3 meso-2,3-diaminosuccinate + O2 -> pyrazine 2,5-dicarboxylic acid + pyrazine 2,6-dicarboxylic acid + 4 H2O + H2O2 + 2 NH3 [Kera 1998]; D-aspartate + H2O + O2 -> oxaloacetate + NH3 + H2O2 [Kera 1998]
Substrates and products in Seriola quinqueradiata: D-glutamate + H2O + O2 -> 2-oxoglutarate + NH3 + H2O2 [Kera 1998]; N-methyl-D-aspartate + H2O + O2 -> oxaloacetate + CH3NH2 + H2O2 [Kera 1998]
Inhibitors (-) in Seriola quinqueradiata: meso-tartrate (70% inhibition at 10 mM) [Kera 1998]
Specific activity in Seriola quinqueradiata: 0.00053 µmol/min/mg (from brain) [Kera 1998]; 0.00055 µmol/min/mg (from liver) [Kera 1998]; 0.00062 µmol/min/mg (from kidney) [Kera 1998]
Source tissue in Seriola quinqueradiata: brain [Kera 1998]; kidney [Kera 1998]; liver [Kera 1998]

Protein in Ovis aries: studied in [Still 1950, Katane 2010c]
Natural substrates and products in Ovis aries: D-aspartate + H2O + O2 -> oxaloacetate + NH3 + H2O2 [Still 1950, Katane 2010c]; N-methyl-D-aspartate + H2O + O2 -> oxaloacetate + methylamine + H2O2 [Katane 2010c]
Substrates and products in Ovis aries: D-aspartate + H2O + O2 -> oxaloacetate + NH3 + H2O2 (in the first step of the reaction, which is the only enzymatic step of the whole reaction scheme, DDO catalyzes the dehydrogenation of a D-amino acid to generate the corresponding imino acid, coupled with the reduction of FAD. Subsequently, FAD reoxidizes spontaneously in the presence of O2, producing H2O2, while the imino acid nonenzymatically hydrolyzes to 2-oxo acid and NH3) [Katane 2010c]
Cofactors in Ovis aries: FAD (one molecule of FAD is noncovalently bound to one molecule of DDO) [Katane 2010c]
Inhibitors (-) in Ovis aries: malonate [Katane 2010c]; meso-tartrate [Katane 2010c]; thiolactomycin [Katane 2010c]
Localisation in Ovis aries: peroxisome [Katane 2010c]
Source tissue in Ovis aries: kidney [Katane 2010c]; development-related patterns of D-Asp expression differ among various mammalian tissues, overview [Katane 2010c]
Names used in Ovis aries: DDO [Katane 2010c]

Protein in Fusarium sacchari: strain elongantum Y-105 [Wakayama 1994]
Natural substrates and products in Fusarium sacchari: D-aspartate + H2O + O2 -> oxaloacetate + NH3 + H2O2 [Wakayama 1994]
Substrates and products in Fusarium sacchari: D-glutamate + H2O + O2 -> 2-oxoglutarate + NH3 + H2O2 [Wakayama 1994]; N-methyl-D-aspartate + H2O + O2 -> oxaloacetate + CH3NH2 + H2O2 [Wakayama 1994]
Cofactors in Fusarium sacchari: FAD [Wakayama 1994]
pH optimum in Fusarium sacchari: 7.5 [Wakayama 1994]
Temperature optimum in Fusarium sacchari: 40 °C [Wakayama 1994]
pH stability in Fusarium sacchari: 9 (stable) [Wakayama 1994]
Thermal stability in Fusarium sacchari: 50 °C (stable) [Wakayama 1994]

Protein in Xenopus laevis: studied in [Tedeschi 1999]
Natural substrates and products in Xenopus laevis: D-aspartate + H2O + O2 -> oxaloacetate + NH3 + H2O2 (intermediate product is iminoaspartate) [Tedeschi 1999]
Cofactors in Xenopus laevis: FAD [Tedeschi 1999]
Inhibitors (-) in Xenopus laevis: L-Tartrate (at 10 mM) [Tedeschi 1999]
Source tissue in Xenopus laevis: egg [Tedeschi 1999]; embryo (504 hours old) [Tedeschi 1999]; ovary [Tedeschi 1999]
Molecular weight in Xenopus laevis: 30000 Da (native PAGE) [Tedeschi 1999]

Protein in Evynnis tumifrons: yellow sea bream [Sarower 2003]
Natural substrates and products in Evynnis tumifrons: D-aspartate + H2O + O2 -> oxaloacetate + NH3 + H2O2 [Sarower 2003]
Localisation in Evynnis tumifrons: peroxisome [Sarower 2003]
Source tissue in Evynnis tumifrons: hepatopancreas [Sarower 2003]; intestine [Sarower 2003]; kidney [Sarower 2003]

Protein in Lateolabrax japonicus: japanese sea perch [Sarower 2003]
Natural substrates and products in Lateolabrax japonicus: D-aspartate + H2O + O2 -> oxaloacetate + NH3 + H2O2 [Sarower 2003]
Localisation in Lateolabrax japonicus: peroxisome [Sarower 2003]
Source tissue in Lateolabrax japonicus: hepatopancreas [Sarower 2003]; intestine [Sarower 2003]; kidney [Sarower 2003]

Protein in Pseudopleuronectes yokohamae: marbled sole [Sarower 2003]
Natural substrates and products in Pseudopleuronectes yokohamae: D-aspartate + H2O + O2 -> oxaloacetate + NH3 + H2O2 [Sarower 2003]
Localisation in Pseudopleuronectes yokohamae: peroxisome [Sarower 2003]
Source tissue in Pseudopleuronectes yokohamae: hepatopancreas [Sarower 2003]; intestine [Sarower 2003]; kidney [Sarower 2003]

Protein in Sardinops melanostictus: sardine [Sarower 2003]
Natural substrates and products in Sardinops melanostictus: D-aspartate + H2O + O2 -> oxaloacetate + NH3 + H2O2 [Sarower 2003]
Localisation in Sardinops melanostictus: peroxisome [Sarower 2003]
Source tissue in Sardinops melanostictus: hepatopancreas [Sarower 2003]; intestine [Sarower 2003]; kidney [Sarower 2003]

Protein in Thamnaconus tessellatus: filefish [Sarower 2003]
Natural substrates and products in Thamnaconus tessellatus: D-aspartate + H2O + O2 -> oxaloacetate + NH3 + H2O2 [Sarower 2003]
Localisation in Thamnaconus tessellatus: peroxisome [Sarower 2003]
Source tissue in Thamnaconus tessellatus: hepatopancreas [Sarower 2003]; intestine [Sarower 2003]; kidney [Sarower 2003]

Protein in Penaeus japonicus: kuruma prawn [Sarower 2004]
Natural substrates and products in Penaeus japonicus: D-aspartate + H2O + O2 -> oxaloacetate + NH3 + H2O2 [Sarower 2004]
Source tissue in Penaeus japonicus: antennal gland [Sarower 2004]; hepatopancreas [Sarower 2004]; liver [Sarower 2004]
Names used in Penaeus japonicus: DDO [Sarower 2004]

Protein in Procambarus clarkii: crayfish [Sarower 2004]
Natural substrates and products in Procambarus clarkii: D-aspartate + H2O + O2 -> oxaloacetate + NH3 + H2O2 [Sarower 2004]
Source tissue in Procambarus clarkii: antennal gland [Sarower 2004]; hepatopancreas [Sarower 2004]; liver [Sarower 2004]
Names used in Procambarus clarkii: DDO [Sarower 2004]

Protein in Chaunax fimbriatus: anglerfish [Sarower 2003]
Natural substrates and products in Chaunax fimbriatus: D-aspartate + H2O + O2 -> oxaloacetate + NH3 + H2O2 [Sarower 2003]
Localisation in Chaunax fimbriatus: peroxisome [Sarower 2003]
Source tissue in Chaunax fimbriatus: intestine [Sarower 2003]; kidney [Sarower 2003]

Protein in Cololabis saira: saury [Sarower 2003]
Natural substrates and products in Cololabis saira: D-aspartate + H2O + O2 -> oxaloacetate + NH3 + H2O2 [Sarower 2003]
Localisation in Cololabis saira: peroxisome [Sarower 2003]
Source tissue in Cololabis saira: hepatopancreas [Sarower 2003]; kidney [Sarower 2003]

Protein in Plecoglossus altivelis: smelt fish [Sarower 2003]
Natural substrates and products in Plecoglossus altivelis: D-aspartate + H2O + O2 -> oxaloacetate + NH3 + H2O2 [Sarower 2003]
Localisation in Plecoglossus altivelis: peroxisome [Sarower 2003]
Source tissue in Plecoglossus altivelis: hepatopancreas [Sarower 2003]; kidney [Sarower 2003]

Protein in Scomber japonicus: chub mackerel [Sarower 2003]
Natural substrates and products in Scomber japonicus: D-aspartate + H2O + O2 -> oxaloacetate + NH3 + H2O2 [Sarower 2003]
Localisation in Scomber japonicus: peroxisome [Sarower 2003]
Source tissue in Scomber japonicus: hepatopancreas [Sarower 2003]; kidney [Sarower 2003]

Protein in Trachurus japonicus: horse mackerel [Sarower 2003]
Natural substrates and products in Trachurus japonicus: D-aspartate + H2O + O2 -> oxaloacetate + NH3 + H2O2 [Sarower 2003]
Localisation in Trachurus japonicus: peroxisome [Sarower 2003]
Source tissue in Trachurus japonicus: hepatopancreas [Sarower 2003]; kidney [Sarower 2003]

Protein in Thermomyces dupontii NBRC 30541: studied in [Takahashi 2019]
Substrates and products in Thermomyces dupontii NBRC 30541: D-aspartate + H2O + O2 -> oxaloacetate + H2O2 + NH3 [Takahashi 2019]; D-glutamate + H2O + O2 -> 2-oxoglutarate + NH3 + H2O2 [Takahashi 2019]; D-glutamine + H2O + O2 -> 2-oxoglutaric acid + H2O2 + NH3 [Takahashi 2019]; N-methyl-D-aspartate + H2O + O2 -> oxaloacetate + CH3NH2 + H2O2 [Takahashi 2019]

Protein in Rattus norvegicus Sprague-Dawley: Sprague-Dawley [Zaar 2002]
Natural substrates and products in Rattus norvegicus Sprague-Dawley: D-aspartate + H2O + O2 -> oxaloacetate + NH3 + H2O2 [Zaar 2002]
Substrates and products in Rattus norvegicus Sprague-Dawley: D-glutamate + H2O + O2 -> 2-oxoglutarate + NH3 + H2O2 [Zaar 2002]; N-methyl-D-aspartate + H2O + O2 -> oxaloacetate + CH3NH2 + H2O2 [Zaar 2002]

Protein in Vanrija humicola UJ1: studied in [Yamada 1996]
Natural substrates and products in Vanrija humicola UJ1: D-aspartate + H2O + O2 -> oxaloacetate + NH3 + H2O2 [Yamada 1996]
Substrates and products in Vanrija humicola UJ1: D-glutamate + H2O + O2 -> 2-oxoglutarate + NH3 + H2O2 [Yamada 1996]; N-methyl-D-aspartate + H2O + O2 -> oxaloacetate + CH3NH2 + H2O2 [Yamada 1996]

Protein in Oncorhynchus keta: chum salmon [Sarower 2003]
Natural substrates and products in Oncorhynchus keta: D-aspartate + H2O + O2 -> oxaloacetate + NH3 + H2O2 [Sarower 2003]
Localisation in Oncorhynchus keta: peroxisome [Sarower 2003]
Source tissue in Oncorhynchus keta: hepatopancreas [Sarower 2003]

Protein in Oncorhynchus masou: land-locked masu salmon [Sarower 2003]
Natural substrates and products in Oncorhynchus masou: D-aspartate + H2O + O2 -> oxaloacetate + NH3 + H2O2 [Sarower 2003]
Localisation in Oncorhynchus masou: peroxisome [Sarower 2003]
Source tissue in Oncorhynchus masou: hepatopancreas [Sarower 2003]

Protein in Paralichthys olivaceus: olive flounder [Sarower 2003]
Natural substrates and products in Paralichthys olivaceus: D-aspartate + H2O + O2 -> oxaloacetate + NH3 + H2O2 [Sarower 2003]
Localisation in Paralichthys olivaceus: peroxisome [Sarower 2003]
Source tissue in Paralichthys olivaceus: kidney [Sarower 2003]

Protein in Verasper variegatus: right-eyed flounder [Sarower 2003]
Natural substrates and products in Verasper variegatus: D-aspartate + H2O + O2 -> oxaloacetate + NH3 + H2O2 [Sarower 2003]
Localisation in Verasper variegatus: peroxisome [Sarower 2003]
Source tissue in Verasper variegatus: hepatopancreas [Sarower 2003]

Protein in Meretrix lusoria: hard clam [Sarower 2004]
Natural substrates and products in Meretrix lusoria: D-aspartate + H2O + O2 -> oxaloacetate + NH3 + H2O2 [Sarower 2004]
Source tissue in Meretrix lusoria: midgut [Sarower 2004]
Names used in Meretrix lusoria: DDO [Sarower 2004]

Protein in Mizuhopecten yessoensis: scallop [Sarower 2004]
Natural substrates and products in Mizuhopecten yessoensis: D-aspartate + H2O + O2 -> oxaloacetate + NH3 + H2O2 [Sarower 2004]
Source tissue in Mizuhopecten yessoensis: gill [Sarower 2004]
Names used in Mizuhopecten yessoensis: DDO [Sarower 2004]

Protein in Mytilus galloprovincialis: mussel [Sarower 2004]
Natural substrates and products in Mytilus galloprovincialis: D-aspartate + H2O + O2 -> oxaloacetate + NH3 + H2O2 [Sarower 2004]
Source tissue in Mytilus galloprovincialis: kidney [Sarower 2004]
Names used in Mytilus galloprovincialis: DDO [Sarower 2004]

Protein in Turbo cornutus: turban shell [Sarower 2004]
Natural substrates and products in Turbo cornutus: D-aspartate + H2O + O2 -> oxaloacetate + NH3 + H2O2 [Sarower 2004]
Source tissue in Turbo cornutus: kidney [Sarower 2004]
Names used in Turbo cornutus: DDO [Sarower 2004]

Protein in no activity in Rubrobacter xylanophilus: studied in [Takahashi 2014]

References:
[Zaar 2002] Zaar, K.; Kost, H.P.; Schad, A.; Volkl, A.; Baumgart, E.; Fahimi, H.D. Cellular and subcellular distribution of D-aspartate oxidase in human and rat brain (2002), J. Comp. Neurol., 450, 272-282.
[Tedeschi 1999] Tedeschi, G.; Negri, A.; Bernardini, G.; Oungre, E.; Ceciliani, F.; Ronchi, S.; Comp. Biochem. Physiol. B 124, 489-494 (1999) D-Aspartate oxidase is present in ovaries, eggs and embryos but not in testis of Xenopus laevis
[Kera 1998] Kera, Y.; Hasegawa, S.; Watanabe, T.; Segawa, H.; Yamada, R.H. D-Aspartate oxidase and free acidic D-amino acids in fish tissues (1998), Comp. Biochem. Physiol. B, 119, 95-100.
[Yamada 1996] Yamada, R.h.; Ujiie, H.; Kera, Y.; Nakase, T.; Kitagawa, K.; Imasaka, T.; Arimoto, K.; Takahashi, M.; Matsumura, Y. Purification and properties of D-aspartate oxidase from Cryptococcus humicolus UJ1 (1996), Biochim. Biophys. Acta, 1294, 153-158.
[Tedeschi 1994] Tedeschi, G.; Negri, A.; Ceciliani, F.; Ronchi, S.; Vetere, A.; D'Aniello, G.; D'Aniello, A. Properties of the flavoenzyme D-aspartate oxidase from Octopus vulgaris (1994), Biochim. Biophys. Acta, 1207, 217-222.
[Wakayama 1994] Wakayama, M.; Nakashima, S.; Sakai, K.; Moriguchi, M. Isolation, enzyme production and characterization of D-aspartate oxidase from Fusarium sacchari var. elongatum Y-105 (1994), J. Ferment. Bioeng., 78, 377-379.
[D'Aniello 1993a] D'Aniello, A.; D'Onofrio, G.; Pischetola, M.; D'Aniello, G.; Vetere, A.; Petrucelli, L.; Fisher, G.H. Biological role of D-amino acid oxidase and D-aspartate oxidase. Effects of D-amino acids (1993), J. Biol. Chem., 268, 26941-26949.
[D'Aniello 1993b] D'Aniello, A.; Vetere, A.; Petrucelli, L. Further study on the specificity of D-amino acid oxidase and of D-aspartate oxidase and time course for complete oxidation of D-amino acids (1993), Comp. Biochem. Physiol. B, 105, 731-734.
[Dixon 1967] Dixon, M.; Kenworthy, P. D-aspartate oxidase of kidney (1967), Biochim. Biophys. Acta, 146, 54-76.
[Still 1950] Still, J.L.; Sperling, E. On the prosthetic group of the D-aspartic oxidase (1950), J. Biol. Chem., 182, 585-589.
[Sarower 2003] Sarower, M.G.; Matsui, T.; Abe, H. Distribution and characteristics of D-amino acid and D-aspartate oxidases in fish tissues (2003), J. Exp. Zool. A, 295, 151-159.
[Sarower 2004] Sarower, M.G.; Matsui, T.; Abe, H. Distribution and substrate specificity of D-amino acid and D-aspartate oxidases in marine invertebrates (2004), Science Asia, 30, 335-340.
[Katane 2010c] Katane, M.; Homma, H. D-aspartate oxidase: The sole catabolic enzyme acting on free D-aspartate in mammals (2010), Chem. Biodivers., 7, 1435-1449.
[Burrone 2010] Burrone, L.; Di Giovanni, M.; Di Fiore, M.M.; Baccari, G.C.; Santillo, A. Effects of D-aspartate treatment on D-aspartate oxidase, superoxide dismutase, and caspase 3 activities in frog (Rana esculenta) tissues (2010), Chem. Biodivers., 7, 1459-1466.
[di Giovanni 2010] di Giovanni, M.; Burrone, L.; Baccari, G.; Topo, E.; Santillo, A. Distribution of free D-aspartic acid and D-aspartate oxidase in frog Rana esculenta tissues (2010), J. Exp. Zool., 313 A, 137-143.
[Takahashi 2014] Takahashi, S.; Furukawara, M.; Omae, K.; Tadokoro, N.; Saito, Y.; Abe, K.; Kera, Y. A highly stable d-amino acid oxidase of the thermophilic bacterium Rubrobacter xylanophilus (2014), Appl. Environ. Microbiol., 80, 7219-7229 .
[Takahashi 2019] Takahashi, S.; Osugi, K.; Shimekake, Y.; Shinbo, A.; Abe, K.; Kera, Y. Characterization and improvement of substrate-binding affinity of D-aspartate oxidase of the thermophilic fungus Thermomyces dupontii (2019), Appl. Microbiol. Biotechnol., 103, 4053-4064 .